Pathway figure: Proposed mechanisms of activation of proinflammatory signaling pathways in IFN-mediated autoinflammatory diseases
Paper: Molecular Mechanisms in Genetically Defined Autoinflammatory Diseases: Disorders of Amplified Danger Signaling. Adriana Almeida de Jesus, et al. Annu Rev Immunol. ;33:823-874. PMC4563985, F3
Candidate Homo sapiens genes, from OCR of the figure and alias matching: JAK1, TYK2, STAT2, CGAS, MAVS, TBK1, IRF3, IRF7, SAMHD1

Caption: Proposed mechanisms of activation of proinflammatory signaling pathways in IFN-mediated autoinflammatory diseases. Pathways of innate immune sensing of cytosolic nucleotide and stress lead to type I IFN production and a feed-forward loop of IFN signaling. The enzyme cGAS is a cytosolic sensor of dsDNA that, upon activation, generates a small-molecule second messenger, cGAMP, which binds and signals through the adaptor protein STING. Similarly, the RIG-I-like receptor sensors RIG-I and MDA5 are triggered by binding to dsRNA and signal through the adaptor protein MAVS. The common pathway downstream of STING and MAVS includes TBK1 and IRF3 phosphorylation/activation and IFN-β transcription. The disease-causing mutations cause a gain of function of an intracellular sensor (red ) or a loss of function of a protein (blue), leading to generation of intracellular stress. (a) Aicardi-Goutières syndrome 7 (AGS7). MDA5, encoded by IFIH1, is one of the dsRNA sensors. Gain-of-function mutation in MDA5 causes constitutive or enhanced IFN-β transcription, resulting in a clinical syndrome similar to that caused by TREX1 mutation. (b) STING-associated vasculopathy with onset in infancy (SAVI). Gain-of-function mutations in STING cause spontaneous or enhanced transcription of IFN-β, leading to the clinical syndrome SAVI. (c) PRAAS/CANDLE. Genetic mutations in proteasome subunits cause loss of function and cellular stress. Through a still unclear process, reduced proteasome function leads to type I IFN production and the inflammatory disease phenotype of CANDLE. Whether the stress response due to defective proteasome function that is triggered through the cytosolic nucleotide–sensing pathway or other sensors that are coupled to type I IFN production remains unknown. The transcription and secretion of type I IFN results in a cytokine amplification loop in the same cells or other bystander cells. IRF7 is one of the IFN response genes, which further promote type I IFN transcription and amplification of the process. (d ) Aicardi-Goutières syndrome 1–6 (AGS1–6). TREX1 loss-of-function mutations cause accumulation of ssDNA derived from an endogenous retroelement, resulting in STING-dependent type I IFN transcription (AGS1). Similarly, loss-of-function mutations in RNASEH2B, RNASEH2C, RNASEH2A, SAMHD1, and ADAR1 result in type I IFN transcription through still unknown signaling processes (AGS2–6). Numbers in black circles indicate disease caused by ❶ increased sensor/adaptor function or ❷ generation of cell stress. (Other abbreviations: AMP, adenosine monophosphate; CANDLE, chronic atypical neutrophilic dermatosis with lipodystrophy and elevated temperature; cGAMP, cyclic GMP-AMP; cGAS, cyclic GMP-AMP synthase; GMP, guanosine monophosphate; MAVS, mitochondrial antiviral-signaling protein; PRAAS, proteasome-associated autoinflammatory syndromes; TREX1, three prime repair exonuclease 1.)
